Cell-cycle progression
Signalling relations curated in SPIKE. Organism: Homo sapiens.

Upstream: CDKN1A inhibits (-) Cell-cycle progression [Abukhdeir 2008, PMID 18590585]